ModelSEED biochemistry: EC 2.5.1 (part 2 of 5)

529 reactions.

OPPSYN-RXN.d.plantexp.OCTAPRENYL-DIPHOSPHATE_SOLANESYL-PYROPHOSPHATE (rxn37611): Isopentenyldiphosphate + Farnesylfarnesylgeraniol => PPi + Solanesyl diphosphate. EC 2.5.1.-, 2.5.1.84, 2.5.1.85; KEGG R07267; also called (E)-octaprenyl-diphosphate:isopentenyl-diphosphate; (E)-octaprenyl-diphosphate:isopentenyl-diphosphate octaprenyltranstransferase; octaprenyltranstransferase; obsolete duplicate of rxn05028, rxn37610, rxn37612
OPPSYN-RXN.r.plantexp.OCTAPRENYL-DIPHOSPHATE_SOLANESYL-PYROPHOSPHATE (rxn37612): Isopentenyldiphosphate + Farnesylfarnesylgeraniol => PPi + Solanesyl diphosphate. EC 2.5.1.-, 2.5.1.84, 2.5.1.85; KEGG R07267; also called (E)-octaprenyl-diphosphate:isopentenyl-diphosphate; (E)-octaprenyl-diphosphate:isopentenyl-diphosphate octaprenyltranstransferase; octaprenyltranstransferase; obsolete duplicate of rxn05028, rxn37610, rxn37611
SQS (rxn37933): 2 Farnesyldiphosphate => PPi + Presqualene diphosphate. EC 2.5.1.-, 2.5.1.103, 2.5.1.21, 2.5.1.96; KEGG R00702; MetaCyc RXN-12263; BiGG ERG9_1; also called Farnesyl-diphosphate:farnesyl-diphosphate farnesyltransferase; Squalene synthetase; farnesyl-diphosphate farnesyltransferase; farnesyl-diphosphate:farnesyl-diphosphate farnesyltransferase; obsolete duplicate of rxn00498, rxn22724
heme o biosynthesis (rxn38143): H2O + Heme + Farnesyldiphosphate <=> PPi + hemeO. EC 2.5.1.-; KEGG R07411; MetaCyc HEMEOSYN-RXN; BiGG HEMEOS, HEMEOSm; also called Heme O synthase; protoheme IX farnesyltransferase; protoheme ix farnesyltransferase; obsolete duplicate of rxn05120, rxn08707, rxn13932, rxn13942, rxn19887, rxn30695
RXN-7663.e (rxn38420): H+ + Geranylgeranyl diphosphate + Chlorophyllide <=> PPi + GG-chl a. EC 2.5.1.-; MetaCyc RXN-7663; obsolete duplicate of rxn24357, rxn28347
RXN-9003.e (rxn38467): 4-Hydroxybenzoate + all-trans-Hexaprenyl diphosphate => PPi + 3-Hexaprenyl-4-hydroxybenzoate. EC 2.5.1.-, 2.5.1.39; KEGG R05616; MetaCyc RXN-9003; Rhea 44556, 44557, 44558, 44559; obsolete duplicate of rxn03894
OPPSYN-RXN.d.chlamyexp.CPD-9610_SOLANESYL-PYROPHOSPHATE (rxn38904): Isopentenyldiphosphate + Solanesyl diphosphate => PPi + all-trans-Decaprenyl diphosphate. EC 2.5.1.-; KEGG R08747
dimethylallyl-diphosphate:paspalinine dimethylallyltransferase (rxn40184): DMAPP + Paspalinine <=> PPi + Aflatrem. EC 2.5.1.-; KEGG R10365; MetaCyc RXN-15739
unnamed reaction (rxn40645): NADPH + H+ + 2 Phytyl diphosphate => NADP + 2 PPi + (6R,10R,14E,18E,23R,27R)-2,6,10-octamethyldotriaconta-14,18-diene. EC 2.5.1.ca; MetaCyc RXN-19165; Rhea 58184, 58185, 58186, 58187
unnamed reaction (rxn41128): H+ + Farnesyldiphosphate + CPD-18866 <=> PPi + bacteriochlorophyll d. EC 2.5.1.bl; MetaCyc RXN-17451
unnamed reaction (rxn41160): H2O + DMAPP + Acceptor + nonaflavuxanthin <=> PPi + Donor-H2 + flavuxanthin. EC 2.5.1.cb; MetaCyc RXN18HP-9; not balanced as written (CPDFORMERROR)
unnamed reaction (rxn43976): O-Acetyl-L-homoserine + 2-amino-1,3-propanediol <=> Acetate + H+ + (2S)-2-amino-4-[(2R)-2-amino-3-hydroxypropoxy]butanoate. EC 2.5.1.M12; dG'0 -7.2 +/- 0.7 kcal/mol (eQuilibrator); MetaCyc RXN-18801
unnamed reaction (rxn44551): H2O + DMAPP + Lycopene => PPi + C.p.482. EC 2.5.1.cc; MetaCyc RXN-19167; Rhea 58188, 58189, 58190, 58191
unnamed reaction (rxn44741): DMAPP + hapalindole U <=> PPi + ambiguine H. EC 2.5.1.M17; MetaCyc RXN-19277
unnamed reaction (rxn44821): S-Adenosyl-L-methionine + D-Histidine <=> H+ + 5-Methylthioadenosine + (2S)-2-amino-4-{[(1R)-1-carboxy-2-(1H-imidazol-4-yl)ethyl]amino}butanoate. EC 2.5.1.cg; MetaCyc RXN-19817; Rhea 59088, 59089, 59090, 59091
unnamed reaction (rxn44925): GSH + RH + CPD-20938 <=> H+ + R-S-Glutathione. EC 2.5.1.cf; MetaCyc RXN-19370; not balanced as written (MI:C:-62/Co:-1/H:-88/N:-13/O:-14/P:-1/R:-1|CI:1)
unnamed reaction (rxn45407): 2 H2O + 2 ATP + 2 Vitamin B12r + Reduced-Flavoproteins <=> 2 Phosphate + 2 PPi + 3 H+ + 2 Calomide + Oxidized-Flavoproteins. EC 2.5.1.M19; MetaCyc RXN-19336
unnamed reaction (rxn45497): Phosphoenolpyruvate + Pombe-galactomannans <=> Phosphate + Pombe-pyruvoyl-galactomannans. EC 2.5.1.M20; MetaCyc RXN-19356
unnamed reaction (rxn46302): Geranylgeranyl diphosphate + Menadiol => PPi + MKH2-4. EC 2.5.1.M22; MetaCyc RXN-19669
GPPSYN-RXN (rxn01213): Isopentenyldiphosphate + DMAPP => PPi + Geranyldiphosphate. EC 2.5.1.1; KEGG R01658; MetaCyc GPPSYN-RXN; BiGG DMATT; Rhea 22408, 22409, 22410, 22411; also called (2E,6E)-farnesyl diphosphate synthetase; DMAPP:IPP-dimethylallyltransferase; Dimethylallyl-diphosphate:isopentenyl-diphosphate; Dimethylallyl-diphosphate:isopentenyl-diphosphate dimethylallyltranstransferase
dimethylallyltranstransferase (rxn19872): Isopentenyldiphosphate + DMAPP => PPi + Geranyldiphosphate. EC 2.5.1.1; KEGG R01658; MetaCyc GPPSYN-RXN; BiGG DMATT; Rhea 22408, 22409, 22410, 22411; also called (2E,6E)-farnesyl diphosphate synthetase; DMAPP:IPP-dimethylallyltransferase; Dimethylallyl-diphosphate:isopentenyl-diphosphate; Dimethylallyl-diphosphate:isopentenyl-diphosphate dimethylallyltranstransferase; obsolete duplicate of rxn01213, rxn38135
RXN-7226.c (rxn24264): DMAPP + 2'-Hydroxygenistein => PPi + 2,3-dehydrokievitone. EC 2.5.1.1; MetaCyc RXN-7226
RXN-7226.d (rxn28339): DMAPP + 2'-Hydroxygenistein => PPi + 2,3-dehydrokievitone. EC 2.5.1.1; MetaCyc RXN-7226; obsolete duplicate of rxn24264, rxn38413
Geranyl Pyrophosphate Synthase (rxn34022): 2 Isopentenyldiphosphate => PPi + Geranyldiphosphate. EC 2.5.1.1
Dimethylallyltransferase (rxn35574): PPi + (E)-geranyl phosphate => Isopentenyldiphosphate + DMAPP. EC 2.5.1.1; not balanced as written (MI:O:-3/P:-1|CI:1)
GPPSYN-RXN.e (rxn38135): Isopentenyldiphosphate + DMAPP => PPi + Geranyldiphosphate. EC 2.5.1.1; KEGG R01658; MetaCyc GPPSYN-RXN; BiGG DMATT; Rhea 22408, 22409, 22410, 22411; also called (2E,6E)-farnesyl diphosphate synthetase; DMAPP:IPP-dimethylallyltransferase; Dimethylallyl-diphosphate:isopentenyl-diphosphate; Dimethylallyl-diphosphate:isopentenyl-diphosphate dimethylallyltranstransferase; obsolete duplicate of rxn01213, rxn19872
RXN-7226.e (rxn38413): DMAPP + 2'-Hydroxygenistein => PPi + 2,3-dehydrokievitone. EC 2.5.1.1; MetaCyc RXN-7226; obsolete duplicate of rxn24264, rxn28339
Thiamin:beta 2-methyl-4-aminopyrimidine-5-methenyltransferase (rxn02055): Thiamin + Pyridine <=> Heteropyrithiamine + 4-Methyl-5--2-hydroxyethyl-thiazole. EC 2.5.1.2; dG'0 0.0 +/- 0.0 kcal/mol (eQuilibrator); KEGG R02863; MetaCyc THIAMIN-PYRIDINYLASE-RXN; Rhea 17697, 17698, 17699, 17700; also called pyrimidine transferase; thiamin hydrolase; thiamin pyridinolase; thiamin pyridinylase
thiaminase I (rxn27288): Thiamin + Pyridine <=> Heteropyrithiamine + 4-Methyl-5--2-hydroxyethyl-thiazole. EC 2.5.1.2; dG'0 0.0 +/- 0.0 kcal/mol (eQuilibrator); KEGG R02863; MetaCyc THIAMIN-PYRIDINYLASE-RXN; Rhea 17697, 17698, 17699, 17700; also called Thiamin:beta 2-methyl-4-aminopyrimidine-5-methenyltransferase; pyrimidine transferase; thiamin hydrolase; thiamin pyridinolase; obsolete duplicate of rxn02055
2-methyl-4-amino-5-hydroxymethylpyrimidine-diphosphate:4-methyl-5-(2-phosphoethyl)-thiazole 2-methyl-4-aminopyridine-5-methenyltransferase (rxn02305): H+ + 4-Methyl-5--2-phosphoethyl-thiazole + 4-Amino-2-methyl-5-diphosphomethylpyrimidine <=> PPi + Thiamine phosphate. EC 2.5.1.3; dG'0 -1.1 +/- 0.0 kcal/mol (openTECR); KEGG R03223; MetaCyc THI-P-SYN-RXN; BiGG THI6_2, TMPPP; Rhea 22328, 22329, 22330, 22331; also called (2-phosphoethyl)-thiazole; 2-Methyl-4-amino-5-hydroxymethylpyrimidine-diphosphate:4-methyl-5-; 2-methyl-4-amino-5-hydroxymethylpyrimidine-diphosphate:4-methyl-5-(2-phosphoethyl)thiazole 2-methyl-4-aminopyrimidine-5-methenyltransferase; 2-methyl-4-aminopyridine-5-methenyltransferase
thiamine-phosphate diphosphorylase (rxn23042): 2 H+ + 4-Amino-2-methyl-5-diphosphomethylpyrimidine + 2-(2-Carboxy-4-methylthiazol-5-yl)ethyl phosphate => CO2 + PPi + Thiamine phosphate. EC 2.5.1.3; KEGG R10712; MetaCyc RXN-12610; Rhea 47848, 47849, 47850, 47851; also called 2-methyl-4-amino-5-hydroxymethylpyrimidine-diphosphate:2-(2-carboxy-4-methylthiazol-5-yl)ethyl phosphate 2-methyl-4-aminopyrimidine-5-methenyltransferase
thiamin phosphate synthase (rxn23043): 2 H+ + 4-Amino-2-methyl-5-diphosphomethylpyrimidine + 2-[(2R,5Z)-2-Carboxy-4-methylthiazol-5(2H)-ylidene]ethyl phosphate => CO2 + PPi + Thiamine phosphate. EC 2.5.1.3; MetaCyc RXN-12611; Rhea 47844, 47845, 47846, 47847
TMP-PPase (rxn29006): H+ + 4-Methyl-5--2-phosphoethyl-thiazole + 4-Amino-2-methyl-5-diphosphomethylpyrimidine <=> PPi + Thiamine phosphate. EC 2.5.1.3; dG'0 -1.1 +/- 0.0 kcal/mol (openTECR); KEGG R03223; MetaCyc THI-P-SYN-RXN; BiGG THI6_2, TMPPP; Rhea 22328, 22329, 22330, 22331; also called (2-phosphoethyl)-thiazole; 2-Methyl-4-amino-5-hydroxymethylpyrimidine-diphosphate:4-methyl-5-; 2-methyl-4-amino-5-hydroxymethylpyrimidine-diphosphate:4-methyl-5-(2-phosphoethyl)-thiazole 2-methyl-4-aminopyridine-5-methenyltransferase; 2-methyl-4-amino-5-hydroxymethylpyrimidine-diphosphate:4-methyl-5-(2-phosphoethyl)thiazole 2-methyl-4-aminopyrimidine-5-methenyltransferase; obsolete duplicate of rxn02305
Thiamine-phosphate pyrophosphorylase (rxn32181): H+ + 4-Methyl-5--2-phosphoethyl-thiazole + 4-amino-5-hydroxymethyl-2-methylpyrimidine-pyrophosphate <=> PPi + Thiamine phosphate. EC 2.5.1.3; not balanced as written (CPDFORMERROR)
thiamine-phosphate diphosphorylase (rxn37718): 2 H+ + 4-Amino-2-methyl-5-diphosphomethylpyrimidine + 2-(2-Carboxy-4-methylthiazol-5-yl)ethyl phosphate => CO2 + PPi + Thiamine phosphate. EC 2.5.1.3; KEGG R10712; MetaCyc RXN-12610; Rhea 47848, 47849, 47850, 47851; also called 2-methyl-4-amino-5-hydroxymethylpyrimidine-diphosphate:2-(2-carboxy-4-methylthiazol-5-yl)ethyl phosphate 2-methyl-4-aminopyrimidine-5-methenyltransferase; obsolete duplicate of rxn23042
thiamin phosphate synthase (rxn37719): 2 H+ + 4-Amino-2-methyl-5-diphosphomethylpyrimidine + 2-[(2R,5Z)-2-Carboxy-4-methylthiazol-5(2H)-ylidene]ethyl phosphate => CO2 + PPi + Thiamine phosphate. EC 2.5.1.3; MetaCyc RXN-12611; Rhea 47844, 47845, 47846, 47847; obsolete duplicate of rxn23043
S-Adenosyl-L-methionine alkyltransferase (cyclizing) (rxn00129): S-Adenosyl-L-methionine <=> 5-Methylthioadenosine + 2-Aminobutan-4-olide. EC 2.5.1.4; KEGG R00180; MetaCyc ADENOSYLMETHIONINE-CYCLOTRANSFERASE-RXN; Rhea 21932, 21933, 21934, 21935; also called adenosylmethioninase; adenosylmethionine cyclotransferase
S-Adenosyl-L-methionine alkyltransferase (cyclizing) (rxn15017): S-Adenosyl-L-methionine <=> 5-Methylthioadenosine + L-Homoserine lactone. EC 2.5.1.4; KEGG R00180; MetaCyc ADENOSYLMETHIONINE-CYCLOTRANSFERASE-RXN
galactose-6-sulfurylase (rxn17645): Porphyrans <=> Sulfate + H+ + Porphyran-With-Anhydrogalactose-Residues. EC 2.5.1.5; MetaCyc 2.5.1.5-RXN; also called D-galactose-6-sulfate:alkyltransferase (cyclizing); galactose 6-sulfatase; galactose-6-sulfatase; porphyran sulfatase
ATP:L-methionine S-adenosyltransferase (rxn00126): H2O + ATP + L-Methionine => Phosphate + PPi + S-Adenosyl-L-methionine. EC 2.5.1.6; KEGG R00177; MetaCyc S-ADENMETSYN-RXN; BiGG METAT, SAM1, SAM2; Rhea 21080, 21081, 21082, 21083; also called ATP-methionine adenosyltransferase; ATP:L-methione S-adenosyltransferase; AdoMet synthetase; Adomet synthetase
ATP:L-selenomethione S-adenosyltransferase (rxn03264): H2O + ATP + Selenomethionine => Phosphate + PPi + Se-Adenosylselenomethionine. EC 2.5.1.6; KEGG R04771; BiGG SELMETAT; Rhea 31211, 31212, 31213, 31214; also called ATP:L-methione S-adenosyltransferase; selenomethionine adenosyltransferase
Methionine adenosyltransferase (rxn28979): H2O + ATP + L-Methionine => Phosphate + PPi + S-Adenosyl-L-methionine. EC 2.5.1.6; KEGG R00177; MetaCyc S-ADENMETSYN-RXN; BiGG METAT, SAM1, SAM2; Rhea 21080, 21081, 21082, 21083; also called ATP-methionine adenosyltransferase; ATP:L-methione S-adenosyltransferase; ATP:L-methionine S-adenosyltransferase; AdoMet synthetase; obsolete duplicate of rxn00126, rxn31073
S-ADENMETSYN-RXN (rxn31073): H2O + ATP + L-Methionine => Phosphate + PPi + S-Adenosyl-L-methionine. EC 2.5.1.6; KEGG R00177; MetaCyc S-ADENMETSYN-RXN; BiGG METAT, SAM1, SAM2; Rhea 21080, 21081, 21082, 21083; also called ATP-methionine adenosyltransferase; ATP:L-methione S-adenosyltransferase; ATP:L-methionine S-adenosyltransferase; AdoMet synthetase; obsolete duplicate of rxn00126, rxn28979
Phosphoenolpyruvate:UDP-N-acetyl-D-glucosamine 1-carboxyvinyl-transferase (rxn00461): UDP-N-acetylglucosamine + Phosphoenolpyruvate <=> Phosphate + UDP-N-acetylglucosamine enolpyruvate. EC 2.5.1.7; KEGG R00660; MetaCyc UDPNACETYLGLUCOSAMENOLPYRTRANS-RXN; BiGG UAGCVT; Rhea 18681, 18682, 18683, 18684; also called 1-carboxyvinyl-transferase; MurA transferase; Phosphoenolpyruvate:UDP-N-acetyl-D-glucosamine; UDP-N-acetylglucosamine 1-carboxyvinyl-transferase
Isopentenyl-diphosphate:tRNA isopentenyltransferase (rxn05933): Isopentenyldiphosphate + tRNA <=> PPi + tRNA containing 6-isopentenyladenosine. EC 2.5.1.8; not balanced as written (MI:C:5/H:3/N:5/O:3/P:1/R:-1|CI:-2)
RXN-4543.c (rxn28296): DMAPP + Some-tRNA <=> PPi + Prenyl-tRNAs. EC 2.5.1.8; not balanced as written (CPDFORMERROR)
IPP transferase (rxn29933): Some-tRNA + IPP <=> PPi + tRNA-Containing-6Isopentenyladenosine. EC 2.5.1.8; also called Isopentenyl-diphosphate:tRNA isopentenyltransferase; tRNA isopentenyltransferase; not balanced as written (CPDFORMERROR)
6,7-Dimethyl-8-(1-D-ribityl)lumazine:6,7-dimethyl-8-(1-D-ribityl)lumazine 2,3-butanediyltransferase (rxn00048): 2 6-7-Dimethyl-8--1-D-ribityllumazine => Riboflavin + 4--1-D-Ribitylamino-5-aminouracil. EC 2.5.1.9; KEGG R00066; MetaCyc RIBOFLAVIN-SYN-RXN; Rhea 20772, 20773, 20774, 20775; also called 6,7-Dimethyl-8-(1-D-ribityl)lumazine:6,7-dimethyl-8-(1-D-ribityl); RBFSb; heavy riboflavin synthase; light riboflavin synthase
riboflavin synthase (rxn30056): 3-4-dihydroxy-2-butanone4-phosphate + 4-(1-D-Ribitylamino)-5-aminouracil <=> 2 H2O + Phosphate + 6-7-Dimethyl-8--1-D-ribityllumazine. EC 2.5.1.9; BiGG RBFSa; also called 6,7-Dimethyl-8-(1-D-ribityl)lumazine:6,7-dimethyl-8-(1-D-ribityl) lumazine 2,3-butanediyltransferase
riboflavin synthase (rxn30057): 2 6-7-Dimethyl-8--1-D-ribityllumazine <=> Riboflavin + 4-(1-D-Ribitylamino)-5-aminouracil. EC 2.5.1.9; BiGG RBFSb
RIBOFLAVIN-SYN-RXN.d (rxn32591): 2 6-7-Dimethyl-8--1-D-ribityllumazine => Riboflavin + 4--1-D-Ribitylamino-5-aminouracil. EC 2.5.1.9; KEGG R00066; MetaCyc RIBOFLAVIN-SYN-RXN; Rhea 20772, 20773, 20774, 20775; also called 6,7-Dimethyl-8-(1-D-ribityl)lumazine:6,7-dimethyl-8-(1-D-ribityl); 6,7-Dimethyl-8-(1-D-ribityl)lumazine:6,7-dimethyl-8-(1-D-ribityl)lumazine 2,3-butanediyltransferase; 6,7-dimethyl-8-(1-D-ribityl)lumazine:6,7-dimethyl-8-(1-D-ribityl)lumazine 2,3-butanediyltransferase; RBFSb; obsolete duplicate of rxn00048
6,7-Dimethyl-8-(1-D-ribityl)lumazine:6,7-dimethyl-8-(1-D-ribityl) lumazine 2,3-butanediyltransferase (rxn35474): 3-4-dihydroxy-2-butanone4-phosphate + 4-(1-D-Ribitylamino)-5-aminouracil <=> 2 H2O + Phosphate + 6-7-Dimethyl-8--1-D-ribityllumazine. EC 2.5.1.9; BiGG RBFSa; also called riboflavin synthase; obsolete duplicate of rxn30056
riboflavin synthase (rxn35476): 2 6-7-Dimethyl-8--1-D-ribityllumazine <=> Riboflavin + 4-(1-D-Ribitylamino)-5-aminouracil. EC 2.5.1.9; BiGG RBFSb; obsolete duplicate of rxn30057
Geranyl-diphosphate:isopentenyl-diphosphate geranyltrans-transferase (rxn01466): Isopentenyldiphosphate + Geranyldiphosphate => PPi + Farnesyldiphosphate. EC 2.5.1.10; KEGG R02003; MetaCyc FPPSYN-RXN; BiGG GRTT; Rhea 19361, 19362, 19363, 19364; also called (2E,6E)-farnesyl diphosphate synthase; farnesyl pyrophosphate synthetase; farnesyl-diphosphate synthase; farnesylpyrophosphate synthetase
farnesyl pyrophosphate synthetase (rxn19730): Isopentenyldiphosphate + Geranyldiphosphate => PPi + Farnesyldiphosphate. EC 2.5.1.10; KEGG R02003; MetaCyc FPPSYN-RXN; BiGG GRTT; Rhea 19361, 19362, 19363, 19364; also called (2E,6E)-farnesyl diphosphate synthase; Geranyl-diphosphate:isopentenyl-diphosphate geranyltrans-transferase; farnesyl-diphosphate synthase; farnesylpyrophosphate synthetase; obsolete duplicate of rxn01466, rxn38104
geranyltranstransferase (rxn32442): Isopentenyldiphosphate + (E)-geranyl phosphate => PPi + Farnesyldiphosphate. EC 2.5.1.10; also called FPPSYN-RXN; not balanced as written (MI:O:3/P:1|CI:-1)
Geranyltranstransferase (rxn34023): Isopentenyldiphosphate + Geranyldiphosphate <=> PPi + trans trans farnesyl dipho. EC 2.5.1.10; not balanced as written (CPDFORMERROR)
geranyltranstransferase (rxn35573): Isopentenyldiphosphate + (E)-geranyl phosphate => PPi + Farnesyldiphosphate. EC 2.5.1.10; also called FPPSYN-RXN; not balanced as written (MI:O:3/P:1|CI:-1); obsolete duplicate of rxn32442, rxn39095
(2E,6E)-farnesyl diphosphate synthase (rxn38104): Isopentenyldiphosphate + Geranyldiphosphate => PPi + Farnesyldiphosphate. EC 2.5.1.10; KEGG R02003; MetaCyc FPPSYN-RXN; BiGG GRTT; Rhea 19361, 19362, 19363, 19364; also called Geranyl-diphosphate:isopentenyl-diphosphate geranyltrans-transferase; farnesyl pyrophosphate synthetase; farnesyl-diphosphate synthase; farnesylpyrophosphate synthetase; obsolete duplicate of rxn01466, rxn19730
FPPSYN-RXN (rxn39095): Isopentenyldiphosphate + (E)-geranyl phosphate => PPi + Farnesyldiphosphate. EC 2.5.1.10; also called geranyltranstransferase; not balanced as written (MI:O:3/P:1|CI:-1); obsolete duplicate of rxn32442, rxn35573
rxn03890 (rxn03890): Isopentenyldiphosphate + Farnesylfarnesylgeraniol => PPi + all-trans-Heptaprenyl diphosphate + (-)-beta-Phellandrene. EC 2.5.1.11
rxn06941 (rxn06941): Isopentenyldiphosphate + Farnesylfarnesylgeraniol => PPi + all-trans-Heptaprenyl diphosphate. EC 2.5.1.11; not balanced as written (MI:C:-10/H:-16)
2-amino-4-hydroxy-6-hydroxymethyl-7,8-dihydropteridine:4-aminobenzoate 2-amino-4-hydroxydihydropteridine-6-methenyltransferase (rxn02200): ABEE + 6-hydroxymethyl dihydropterin <=> H2O + Dihydropteroate. EC 2.5.1.15; KEGG R03066; MetaCyc RXN-14226; BiGG DHPS, DHPSm; Rhea 30887, 30888, 30889, 30890; also called 2-Amino-4-hydroxy-6-hydroxymethyl-7,8-dihydropteridine:4-; 2-amino-4-hydroxydihydropteridine-6-methenyltransferase; aminobenzoate; dihydropteroate synthase
2-amino-4-hydroxy-6-hydroxymethyl-7,8-dihydropteridine-diphosphate:4-aminobenzoate 2-amino-4-hydroxydihydropteridine-6-methenyltransferase (rxn02201): ABEE + 2-Amino-4-hydroxy-6-hydroxymethyl-7-8-dihydropteridinediphosphate => PPi + Dihydropteroate. EC 2.5.1.15; KEGG R03067; MetaCyc H2PTEROATESYNTH-RXN; BiGG DHPS2, DHPS2FOLD3, FOLD3, FOLD3m, FOLDm; Rhea 19949, 19950, 19951, 19952; also called (2-amino-4-hydroxy-7,8-dihydropteridin-6-yl)methyl-diphosphate:4-aminobenzoate 2-amino-4-hydroxydihydropteridine-6-methenyltransferase; 2-Amino-4-hydroxy-6-hydroxymethyl-7,8-dihydropteridine-; 2-amino-4-hydroxydihydropteridine-6-methenyltransferase; 7,8-dihydropteroate synthase
dihydropteroate synthase, mitochondrial (rxn30369): ABEE + 6-hydroxymethyl dihydropterin <=> H2O + Dihydropteroate. EC 2.5.1.15; KEGG R03066; MetaCyc RXN-14226; BiGG DHPS, DHPSm; Rhea 30887, 30888, 30889, 30890; also called 2-Amino-4-hydroxy-6-hydroxymethyl-7,8-dihydropteridine:4-; 2-amino-4-hydroxy-6-hydroxymethyl-7,8-dihydropteridine:4-aminobenzoate 2-amino-4-hydroxydihydropteridine-6-methenyltransferase; 2-amino-4-hydroxydihydropteridine-6-methenyltransferase; aminobenzoate; obsolete duplicate of rxn02200
H2PTEROATESYNTH-RXN.m (rxn30380): ABEE + 2-Amino-4-hydroxy-6-hydroxymethyl-7-8-dihydropteridinediphosphate => PPi + Dihydropteroate. EC 2.5.1.15; KEGG R03067; MetaCyc H2PTEROATESYNTH-RXN; BiGG DHPS2, DHPS2FOLD3, FOLD3, FOLD3m, FOLDm; Rhea 19949, 19950, 19951, 19952; also called (2-amino-4-hydroxy-7,8-dihydropteridin-6-yl)methyl-diphosphate:4-aminobenzoate 2-amino-4-hydroxydihydropteridine-6-methenyltransferase; 2-Amino-4-hydroxy-6-hydroxymethyl-7,8-dihydropteridine-; 2-amino-4-hydroxy-6-hydroxymethyl-7,8-dihydropteridine-diphosphate:4-aminobenzoate 2-amino-4-hydroxydihydropteridine-6-methenyltransferase; 2-amino-4-hydroxydihydropteridine-6-methenyltransferase; obsolete duplicate of rxn02201
Dihydropteroate Synthase (rxn33974): ABEE + Dihydropterin-CH2OH-Pyrophosphate <=> PPi + Dihydropteroate. EC 2.5.1.15; not balanced as written (CPDFORMERROR)
S-adenosylmethioninamine:putrescine 3-aminopropyltransferase (rxn01406): Putrescine + S-Adenosylmethioninamine => H+ + 5-Methylthioadenosine + Spermidine. EC 2.5.1.16; KEGG R01920; MetaCyc SPERMIDINESYN-RXN; BiGG SPMS; Rhea 12721, 12722, 12723, 12724; also called Aminopropyltransferase; Putrescine aminopropyltransferase; SpeE; Spermidine synthase
S-adenosylmethioninamine:spermidine 3-aminopropyltransferase (rxn02061): Spermidine + S-Adenosylmethioninamine => H+ + 5-Methylthioadenosine + Spermine. EC 2.5.1.16, 2.5.1.22; KEGG R02869; MetaCyc SPERMINE-SYNTHASE-RXN; BiGG SPE4, SPRMS, SPRS; Rhea 19973, 19974, 19975, 19976; also called S-Adenosylmethioninamine:putrescine 3-aminopropyltransferase; Spermine synthase; spermidine aminopropyltransferase; spermine synthase
S-adenosylmethioninamine:cadaverine 3-aminopropyltransferase (rxn12049): S-Adenosylmethioninamine + Cadaverine => H+ + 5-Methylthioadenosine + Aminopropylcadaverine. EC 2.5.1.16; KEGG R08359; MetaCyc RXN0-5217; Rhea 33387, 33388, 33389, 33390
Putrescine aminopropyltransferase (rxn28988): Putrescine + S-Adenosylmethioninamine => H+ + 5-Methylthioadenosine + Spermidine. EC 2.5.1.16; KEGG R01920; MetaCyc SPERMIDINESYN-RXN; BiGG SPMS; Rhea 12721, 12722, 12723, 12724; also called Aminopropyltransferase; S-Adenosylmethioninamine:putrescine 3-aminopropyltransferase; S-adenosylmethioninamine:putrescine 3-aminopropyltransferase; SpeE; obsolete duplicate of rxn01406
S-adenosylmethioninamine:spermidine 3-aminopropyltransferase (rxn34576): Spermidine + S-Adenosylmethioninamine => H+ + 5-Methylthioadenosine + Spermine. EC 2.5.1.16, 2.5.1.22; KEGG R02869; MetaCyc SPERMINE-SYNTHASE-RXN; BiGG SPE4, SPRMS, SPRS; Rhea 19973, 19974, 19975, 19976; also called S-Adenosylmethioninamine:putrescine 3-aminopropyltransferase; Spermine synthase; spermidine aminopropyltransferase; spermine synthase; obsolete duplicate of rxn02061
ATP:cob(I)alamin Co-beta-adenosyltransferase (rxn01084): ATP + H+ + Cbl => Calomide + Triphosphate. EC 2.5.1.17; KEGG R01492; MetaCyc COBALADENOSYLTRANS-RXN; BiGG CBLAT; also called Aquacob(I)alamin adenosyltransferase; Cob(I)alamin adenosyltransferase; cob(I)alamin adenosyltransferase; not balanced as written (MI:-:-1)
ATP:cob(I)yrinic acid-a,c-diamide Cobeta-adenosyltransferase (rxn03535): ATP + 2 H+ + Cob(I)yrinate diamide <=> Triphosphate + Adenosyl cobyrinate diamide. EC 2.5.1.17; KEGG R05220; MetaCyc R344-RXN; BiGG CYRDAAT; also called ATP:cob(I)alamin Cobeta-adenosyltransferase; ATP:corrinoid adenosyltransferase; CobA; CobO; not balanced as written (MI:-:-6/H:1|CI:2)
ATP:cobinamide Cobeta-adenosyltransferase (rxn05029): ATP + H+ + Cobinamide => Triphosphate + Adenosyl cobinamide. EC 2.5.1.17; KEGG R07268; MetaCyc BTUR2-RXN; BiGG CBIAT, CBIAT2; also called ATP:cob(I)alamin Cobeta-adenosyltransferase; ATP:cob(I)yrinic acid-a,c-diamide Cobeta-adenosyltransferase; ATP:corrinoid adenosyltransferase; CobA; not balanced as written (MI:-:-1|CI:1)
ATP:cob(I)alamin Co-beta-adenosyltransferase (rxn08194): ATP + H+ + Cbl => Calomide + Triphosphate. EC 2.5.1.17; KEGG R01492; MetaCyc COBALADENOSYLTRANS-RXN; BiGG CBLAT; also called Aquacob(I)alamin adenosyltransferase; Cob(I)alamin adenosyltransferase; cob(I)alamin adenosyltransferase; not balanced as written (MI:-:-1); obsolete duplicate of rxn01084
cob(I)alamin adenosyltransferase (rxn10091): H2O + ATP + Cbl => Phosphate + PPi + Calomide. EC 2.5.1.17; MetaCyc RXN-19333; not balanced as written (MI:-:-1)
unnamed reaction (rxn42230): 2 ATP + Reduced-Flavoproteins + 2 Cbi(II) <=> H+ + 2 Triphosphate + 2 Adenosyl cobinamide + Oxidized-Flavoproteins. EC 2.5.1.17; MetaCyc BTUR2-RXN; not balanced as written (CI:2)
(1R)-hydroxy-(2R)-glutathionyl-1,2-dihydronaphthalene glutathione-lyase (epoxide-forming) (rxn04809): GSH + (1R,2S)-Naphthalene epoxide <=> (1R)-Hydroxy-(2R)-glutathionyl-1,2-dihydronaphthalene. EC 2.5.1.18; KEGG R07002
(1R)-glutathionyl-(2R)-hydroxy-1,2-dihydronaphthalene glutathione-lyase (epoxide-forming) (rxn04810): GSH + (1S,2R)-Naphthalene epoxide <=> (1R)-Glutathionyl-(2R)-hydroxy-1,2-dihydronaphthalene. EC 2.5.1.18; KEGG R07003
(1S)-hydroxy-(2S)-glutathionyl-1,2-dihydronaphthalene glutathione-lyase (epoxide-forming) (rxn04811): GSH + (1S,2R)-Naphthalene epoxide <=> (1S)-Hydroxy-(2S)-glutathionyl-1,2-dihydronaphthalene. EC 2.5.1.18; KEGG R07004
1-nitro-7-hydroxy-8-glutathionyl-7,8-dihydronaphthalene glutathione-lyase (epoxide-forming) (rxn04830): GSH + 1-Nitronaphthalene-7,8-oxide <=> 1-Nitro-7-hydroxy-8-glutathionyl-7,8-dihydronaphthalene. EC 2.5.1.18; KEGG R07023; also called 1-Nitronaphthalene-7,8-oxide:glutathione R-transferase
1-nitro-7-glutathionyl-8-hydroxy-7,8-dihydronaphthalene glutathione-lyase (epoxide-forming) (rxn04831): GSH + 1-Nitronaphthalene-7,8-oxide <=> 1-Nitro-7-glutathionyl-8-hydroxy-7,8-dihydronaphthalene. EC 2.5.1.18; KEGG R07024; also called 1-Nitronaphthalene-7,8-oxide:glutathione R-transferase
1-nitro-5-hydroxy-6-glutathionyl-5,6-dihydronaphthalene glutathione-lyase (epoxide-forming) (rxn04832): GSH + 1-Nitronaphthalene-5,6-oxide <=> 1-Nitro-5-hydroxy-6-glutathionyl-5,6-dihydronaphthalene. EC 2.5.1.18; KEGG R07025; also called 1-Nitronaphthalene-5,6-oxide:glutathione R-transferase
1-nitro-5-glutathionyl-6-hydroxy-5,6-dihydronaphthalene glutathione-lyase (epoxide-forming) (rxn04833): GSH + 1-Nitronaphthalene-5,6-oxide <=> 1-Nitro-5-glutathionyl-6-hydroxy-5,6-dihydronaphthalene. EC 2.5.1.18; KEGG R07026; also called 1-Nitronaphthalene-5,6-oxide:glutathione R-transferase
3,4-dihydro-3-hydroxy-4-S-glutathionyl bromobenzene glutathione-lyase (epoxide-forming) (rxn04872): GSH + Bromobenzene-3,4-oxide <=> 3,4-Dihydro-3-hydroxy-4-S-glutathionyl bromobenzene. EC 2.5.1.18; KEGG R07069; also called Bromobenzene-3,4-oxide:glutathione R-transferase
2,3-dihydro-2-S-glutathionyl-3-hydroxy bromobenzene glutathione-lyase (epoxide-forming) (rxn04873): GSH + Bromobenzene-2,3-oxide <=> 2,3-Dihydro-2-S-glutathionyl-3-hydroxy bromobenzene. EC 2.5.1.18; KEGG R07070; also called Bromobenzene-2,3-oxide:glutathione R-transferase
4,5-dihydro-4-hydroxy-5-S-glutathionyl-benzo[a]pyrene glutathione-lyase (epoxide-forming) (rxn04886): GSH + Benzo[a]pyrene-4,5-oxide <=> 4,5-Dihydro-4-hydroxy-5-S-glutathionyl-benzo[a]pyrene. EC 2.5.1.18; KEGG R07083; also called Benzo[a]pyrene-4,5-oxide:glutathione R-transferase
7,8-dihydro-7-hydroxy-8-S-glutathionyl-benzo[a]pyrene hydrolase (rxn04887): GSH + Benzo[a]pyrene-7,8-diol <=> H2O + 7,8-Dihydro-7-hydroxy-8-S-glutathionyl-benzo[a]pyrene. EC 2.5.1.18; dG'0 -4.3 +/- 0.7 kcal/mol (eQuilibrator); KEGG R07084; also called Benzo[a]pyrene-7,8-diol:glutathione R-transferase
S-(2,2-dichloro-1-hydroxy)ethyl-glutathione 2,2-dichloroacetaldehyde-lyase (glutathione-forming) (rxn04894): GSH + 2,2-Dichloroacetaldehyde <=> S-(2,2-Dichloro-1-hydroxy)ethyl glutathione. EC 2.5.1.18; dG'0 2.2 +/- 0.6 kcal/mol (eQuilibrator); KEGG R07091; also called 2,2-Dichloroacetaldehyde:glutathione R-transferase
1,1-dichloroethylene-epoxide:glutathione S-(chloroepoxyethyl)transferase [2-(S-glutathionyl)acetyl-chloride-forming] (rxn04895): GSH + 2,2-Dichlorooxirane <=> H+ + Cl- + 2-(S-Glutathionyl)acetyl chloride. EC 2.5.1.18; KEGG R07092; also called 1,1-Dichloroethylene epoxide:glutathione R-transferase
chloroacetyl-chloride:glutathione S-chloroacetyltransferase (rxn04896): GSH + Chloroacetyl chloride => H+ + Cl- + S-(2-Chloroacetyl)glutathione. EC 2.5.1.18; KEGG R07093; also called Chloroacetyl chloride:glutathione R-transferase
2-(S-Glutathionyl)acetyl chloride:glutathione R-transferase (rxn04897): GSH + 2-(S-Glutathionyl)acetyl chloride => 2-(S-Glutathionyl)acetyl glutathione. EC 2.5.1.18; not balanced as written (MI:Cl:-1/H:-1)
trichloroethene:glutathione S-(1,2-dichlorovinyl)transferase (rxn04903): GSH + TCE <=> H+ + Cl- + DCVG. EC 2.5.1.18; KEGG R07100; also called Trichloroethene:glutathione R-transferase
1,2-dibromoethane:glutathione ethylenetransferase (episulfonium-forming) (rxn04916): GSH + 1,2-Dibromoethane <=> H+ + 2 HBr + Glutathione episulfonium ion. EC 2.5.1.18; KEGG R07113; also called 1,2-Dibromoethane:glutathione R-transferase; 1,2-dibromoethane:glutathione ethylenetransferase
2-bromoacetaldehyde:glutathione S-(formylmethyl)transferase (rxn04919): GSH + 2-Bromoacetaldehyde <=> H+ + HBr + S-(Formylmethyl)glutathione. EC 2.5.1.18; KEGG R07116; also called 2-Bromoacetaldehyde:glutathione R-transferase
RX:glutathione R-transferase (rxn06401): GSH + RX <=> HX + R-S-Glutathione. EC 2.5.1.18; KEGG R03522; not balanced as written (CPDFORMERROR)
2-(S-glutathionyl)acetyl-chloride:glutathione 2-(S-glutathionyl)acetyltransferase (rxn07181): GSH + 2-(S-Glutathionyl)acetyl chloride => H+ + Cl- + 2-(S-Glutathionyl)acetyl glutathione. EC 2.5.1.18; KEGG R07094
4-glutathionyl cyclophosphamide hydrolase (rxn11808): GSH + Aldophosphamide <=> H2O + 4-Glutathionyl cyclophosphamide. EC 2.5.1.18; KEGG R08280; also called aldophosphamide:glutathione R-transferase
R-sulfate-ester:glutathione R-transferase (rxn12155): GSH + Ester sulfate <=> Sulfate + H+ + R-S-Glutathione. EC 2.5.1.18; KEGG R08512; also called Glutathione S-transferase; R_R_sulfate_ester_glutathione_R_transferase
7,8-dihydro-7-hydroxy-8-S-glutathionyl-benzo[a]pyrene hydrolase (rxn15652): GSH + Benzo[a]pyrene-cis-7,8-dihydrodiol <=> H2O + 7,8-Dihydro-7-hydroxy-8-S-glutathionyl-benzo[a]pyrene. EC 2.5.1.18; dG'0 -4.3 +/- 0.7 kcal/mol (eQuilibrator); KEGG R07084
glutathione-S-transferase (rxn16246): GSH + Aflatoxin B1-exo-8,9-epoxide <=> Aflatoxin B1exo-8,9-epoxide-GSH. EC 2.5.1.18; KEGG R09409
RX:glutathione R-transferase (rxn19876): GSH + RX <=> H+ + Halide + S-Substituted-Glutathione. EC 2.5.1.18; MetaCyc GSHTRAN-RXN; also called GST; Glutathione S-alkyltransferase; Glutathione S-aralkyltransferase; Glutathione S-aryltransferase; not balanced as written (CI:1)
GST-RXN.c (rxn19877): GSH + Dinitrochlorobenzene <=> H+ + Cl- + S-(2,4-Dinitrophenyl)glutathione. EC 2.5.1.18; MetaCyc GST-RXN; Rhea 51220, 51221, 51222, 51223
Glutathione transferase (rxn27922): GSH + RX <=> H+ + Halide + S-Substituted-Glutathione. EC 2.5.1.18; MetaCyc GSHTRAN-RXN; also called GST; Glutathione S-alkyltransferase; Glutathione S-aralkyltransferase; Glutathione S-aryltransferase; not balanced as written (CI:1); obsolete duplicate of rxn19876, rxn38137, rxn38138
GST-RXN.m (rxn27923): GSH + Dinitrochlorobenzene <=> H+ + Cl- + S-(2,4-Dinitrophenyl)glutathione. EC 2.5.1.18; MetaCyc GST-RXN; Rhea 51220, 51221, 51222, 51223; obsolete duplicate of rxn19877, rxn38139, rxn38140
RXNBWI-8141.c (rxn28898): GSH + Cyanidin 3-O-glucoside <=> GST-cyanidin-3-glucoside. EC 2.5.1.18; not balanced as written (CPDFORMERROR)
R_R_sulfate_ester_glutathione_R_transferase (rxn31545): GSH + Ester sulfate <=> Sulfate + H+ + R-S-Glutathione. EC 2.5.1.18; KEGG R08512; also called Glutathione S-transferase; R-sulfate-ester:glutathione R-transferase; obsolete duplicate of rxn12155
R03522_c (rxn31674): GSH + RX <=> R-S-Glutathione + C01318. EC 2.5.1.18; not balanced as written (CPDFORMERROR)
2-bromoacetaldehyde:glutathione S-(formylmethyl)transferase (rxn31875): GSH + 2-Bromoacetaldehyde <=> H+ + HBr + S-(Formylmethyl)glutathione. EC 2.5.1.18; KEGG R07116; also called 2-Bromoacetaldehyde:glutathione R-transferase; obsolete duplicate of rxn04919, rxn31877, rxn31881, rxn31883
2-bromoacetaldehyde:glutathione S-(formylmethyl)transferase (rxn31877): GSH + 2-Bromoacetaldehyde <=> H+ + HBr + S-(Formylmethyl)glutathione. EC 2.5.1.18; KEGG R07116; also called 2-Bromoacetaldehyde:glutathione R-transferase; obsolete duplicate of rxn04919, rxn31875, rxn31881, rxn31883
2-bromoacetaldehyde:glutathione S-(formylmethyl)transferase (rxn31881): GSH + 2-Bromoacetaldehyde <=> H+ + HBr + S-(Formylmethyl)glutathione. EC 2.5.1.18; KEGG R07116; also called 2-Bromoacetaldehyde:glutathione R-transferase; obsolete duplicate of rxn04919, rxn31875, rxn31877, rxn31883
2-bromoacetaldehyde:glutathione S-(formylmethyl)transferase (rxn31883): GSH + 2-Bromoacetaldehyde <=> H+ + HBr + S-(Formylmethyl)glutathione. EC 2.5.1.18; KEGG R07116; also called 2-Bromoacetaldehyde:glutathione R-transferase; obsolete duplicate of rxn04919, rxn31875, rxn31877, rxn31881
1,2-dibromoethane:glutathione ethylenetransferase (rxn32141): GSH + 1,2-Dibromoethane <=> H+ + 2 HBr + Glutathione episulfonium ion. EC 2.5.1.18; KEGG R07113; also called 1,2-Dibromoethane:glutathione R-transferase; 1,2-dibromoethane:glutathione ethylenetransferase (episulfonium-forming); obsolete duplicate of rxn04916, rxn32144, rxn32147, rxn32152